Glycerophospholipid metabolism in Burkholderia mallei (strain NCTC 10229)

Class: Membrane lipid metabolism

Member: Glycerol-3-phosphate dehydrogenase [NAD(P)+], gene gpsA (BMA10229_A1415), UniProt A2S629, EC 1.1.1.94
  dihydroxyacetone phosphate + NADH + H(+) => sn-glycerol 3-phosphate + NAD(+) [RHEA:11092]
  dihydroxyacetone phosphate + NADPH + H(+) => sn-glycerol 3-phosphate + NADP(+) [RHEA:11096]
  Location: Cytoplasm
  Evidence for the pathway: by sequence model
